Isoquinoline alkaloid biosynthesis in Candidatus Midichloria mitochondrii
Subsystem of Lesiczka2024 - Genome-scale Metabolic Model Midichloria mitochondrii (BioModels MODEL2404170001), a genome-scale metabolic model of Candidatus Midichloria mitochondrii. It holds 2 reactions and 2 genes.
The model assigns no subsystems; reactions are grouped by the KEGG pathway of their KEGG reaction, so a group may be only a fragment of its pathway.

reaction | equation | compartment | EC | gene rule | PMID
TYRTA: Tyrosine transaminase | 2-Oxoglutarate + L-Tyrosine ⇌ 3-(4-Hydroxyphenyl)pyruvate + L-Glutamate | cytosol | 2.6.1.1, 2.6.1.5, 2.6.1.57, 2.6.1.9 | Ir9_Mm_00324 or Ir9_Mm_00897 | -
TYRTAi: Tyrosine transaminase  irreversible | 3-(4-Hydroxyphenyl)pyruvate + L-Glutamate → 2-Oxoglutarate + L-Tyrosine | cytosol | 2.6.1.1, 2.6.1.5, 2.6.1.57, 2.6.1.9 | Ir9_Mm_00324 | -

Genes: Ir9_Mm_00324, Ir9_Mm_00897